4-methyl-pentanoyl-ACP (cpd11549) in ModelSEED biochemistry

formula C17H31N2O8PRS, charge -1, mass 455.0

Formed in:
- NADPH + H+ + 4-methyl-trans-pent-2-enoyl-ACP <=> NADP + 4-methyl-pentanoyl-ACP (rxn05412, EC 1.3.1.0)
- NADH + H+ + 4-methyl-trans-pent-2-enoyl-ACP <=> NAD + 4-methyl-pentanoyl-ACP (rxn05445, EC 1.3.1.0)
Consumed in:
- Malonyl-acyl-carrierprotein- + 4-methyl-pentanoyl-ACP <=> CO2 + ACP + 6-methyl-3-oxo-heptanoyl-ACP (rxn05413, EC 2.3.1.0)